SAM regulon
Pelodictyon luteolum DSM 273, RegPrecise 3

Biological process: Methionine biosynthesis
Effector: S-adenosylmethionine
Regulator family: RF00162
Regulog: SAM - Chlorobiales
Regulator type: RNA regulatory element
Size: 3 genes in 2 operons
Method: comparative genomics reconstruction; positions are relative to the first gene's start codon

Regulated operons:
Operon metI
  Element: ACAGTCATCAAGAAA... at -293 (score 49.2)
  metI (Plut_1548): Cystathionine gamma-lyase (EC 4.4.1.1)
Operon metY-metX
  Element: TATCATCGAGAAAGG... at -234 (score 67.5)
  metY (Plut_0592): O-acetylhomoserine sulfhydrylase (EC 2.5.1.49)
  metX (Plut_0593): Homoserine O-acetyltransferase (EC 2.3.1.31)
